# Prostaglandins

SwissLipids class SLM:000501315.
Parent class: Eicosanoid derivatives
ChEBI: CHEBI:59326
Lipid structures in the class: 49